Organism: Homo sapiens
Source: DisGeNet, disease

Members (16):
AGRN, ALG14, ALG2, CHRNB1, CHRND, CHRNG, COL13A1, DPAGT1, GFPT1, LRP4, PREPL, SCN4A, SLC18A3, SLC5A7, SNAP25, SYT2

Category: Myasthenic Syndromes, Congenital, Slow Channel